Organism: Homo sapiens
Source: DisGeNet, disease

Members (4):
- AREG, BTC, EREG, FECH

Category: Erythropoietic Protoporphyria